# Pyrantel
KEGG drug group DG01025

## Members
D08451  Pyrantel (INN)
D00486  Pyrantel pamoate (JP18/USP)  <JP>
D05657  Pyrantel tartrate (USP)

## Comment
ATC code: P02CC01
